Reactions and enzymes of one metabolic pathway
- 3-hydroxyanthranilate 3,4-dioxygenase (EC 1.13.11.6) [Homo sapiens HAAO; Mus musculus Haao; Saccharomyces cerevisiae S288C BNA1]: 3-hydroxyanthranilate + O2 = 2-amino-3-carboxymuconate semialdehyde
   note: natural substrates
   ids: KEGG R02665; MetaCyc 1.13.11.6-RXN; SABIO-RK 2561; BRENDA BR40468
Gene names in square brackets are Swiss-Prot proteins with that EC number.

Pathway: L-tryptophan degradation XII (Geobacillus) (MetaCyc pathway; reactions matched in BKMS-react)